Regulog: T-box(Trp) - Clostridiaceae
Species: Clostridiaceae
Database: RegPrecise 3
Biological process: Amino acid metabolism
Effector: Trp-tRNA
Regulator family: RF00230
Regulator type: RNA regulatory element
Genomes: Clostridium beijerincki NCIMB 8052 (8 genes); Clostridium perfringens ATCC 13124 (1 genes); Clostridium tetani E88 (1 genes); Clostridium acetobutylicum ATCC 824 (9 genes); Clostridium difficile 630 (3 genes); Clostridium sp. OhILAs (5 genes); Clostridium phytofermentans ISDg (2 genes); Clostridium novyi NT (2 genes); Clostridium cellulolyticum H10 (7 genes); Clostridium scindens ATCC 35704 (3 genes); Clostridium sp. SS2/1 (9 genes); Clostridium bolteae ATCC BAA-613 (10 genes); Clostridium botulinum A str. ATCC 3502 (2 genes); Clostridium leptum DSM 753 (8 genes); Clostridium kluyveri DSM 555 (9 genes); Clostridium bartlettii DSM 16795 (3 genes); Clostridium butyricum 5521 (4 genes); Clostridium nexile DSM 1787 (7 genes); Clostridium hiranonis DSM 13275 (3 genes); Clostridium sp. L2-50 (7 genes)

Regulated gene orthologs, most conserved first:
- trpE (Anthranilate synthase, aminase component (EC 4.1.3.27) # TrpAa): 10 of 20 genomes (Cbei_1749, CAC3163, Ccel_3213, CLOSS21_01327, CLOBOL_04492, CLOLEP_01664, CKL_1274, CBY_1065, CLONEX_03129, CLOL250_01008)
- trpB (Tryptophan synthase beta chain (EC 4.2.1.20)): 10 of 20 genomes (Cbei_1754, CAC3158, NT01CX_1342, Ccel_3218, CLOSS21_01323, CLOBOL_04487, CLOLEP_01659, CKL_1279, CLONEX_03125, CLOL250_01004)
- trpP (Substrate-specific component TrpP of tryptophan ECF transporter): 10 of 20 genomes (Cbei_0652, CTC00833, CAC3617, CD1988, NT01CX_0132, CBO2919, CKL_0804, CLOBAR_01747, CBY_3675, CLOHIR_00214)
- trpG (Anthranilate synthase, amidotransferase component (EC 4.1.3.27) @ Para-aminobenzoate synthase, amidotransferase component (EC 2.6.1.85) # TrpAb@PabAb): 9 of 20 genomes (Cbei_1750, CAC3162, Ccel_3214, CLOBOL_04491, CLOLEP_01663, CKL_1275, CBY_1064, CLONEX_03128, CLOL250_01007)
- trpD (Anthranilate phosphoribosyltransferase (EC 2.4.2.18)): 9 of 20 genomes (Cbei_1751, CAC3161, Ccel_3215, CLOSS21_01326, CLOBOL_04490, CLOLEP_01662, CKL_1276, CLONEX_03127, CLOL250_01006)
- trpC (Indole-3-glycerol phosphate synthase (EC 4.1.1.48)): 9 of 20 genomes (Cbei_1752, CAC3160, Ccel_3216, CLOSS21_01325, CLOBOL_04489, CLOLEP_01661, CKL_1277, CLONEX_03126, CLOL250_01005)
- trpA (Tryptophan synthase alpha chain (EC 4.2.1.20)): 9 of 20 genomes (Cbei_1755, CAC3157, Ccel_3219, CLOSS21_01322, CLOBOL_04486, CLOLEP_01658, CKL_1280, CLONEX_03124, CLOL250_01003)
- trpS (Tryptophanyl-tRNA synthetase (EC 6.1.1.2) ## proteobacterial type): 9 of 20 genomes (CPF_0614, CAC0626, CD2610, Clos_2123, null, CBO3331, CLOBAR_00345, CBY_3915, CLOHIR_01116)
- trpF (Phosphoribosylanthranilate isomerase (EC 5.3.1.24)): 7 of 20 genomes (Cbei_1753, CAC3159, Ccel_3217, CLOSS21_01324, CLOBOL_04488, CLOLEP_01660, CKL_1278)
- trpB2 (Tryptophan synthase beta chain like (EC 4.2.1.20)): 6 of 20 genomes (null, CLOLEP_00758, CKL_3062, CLOBAR_02812, CLONEX_00452, CLOL250_01451)
- trpX (ABC transporter substrate-binding protein): 4 of 20 genomes (Clos_2705, CLOSCI_01265, CLOSS21_02587, CLOBOL_01967)
- trpY (ABC transporter, permease protein): 4 of 20 genomes (Clos_2703, CLOSCI_01266, CLOSS21_02588, CLOBOL_01968)
- trpZ (ABC transporter, ATP-binding protein): 4 of 20 genomes (Clos_2704, CLOSCI_01267, CLOSS21_02589, CLOBOL_01969)
- mtnN (5'-methylthioadenosine nucleosidase (EC 3.2.2.16) / S-adenosylhomocysteine nucleosidase (EC 3.2.2.9)): 2 of 20 genomes (CD2611, CLOHIR_01115)
